Reaction: H+ + NADPH + Riboflavin <-> NADP+ + Reduced riboflavin (SABIO-RK)
Pathways: Metabolic pathways; Riboflavin metabolism
KEGG Reaction: R05707
MetaNetX Reaction: MNXR153582
Rhea Reaction: 19380
MetaCyc Reaction: NADPH-DEHYDROGENASE-FLAVIN-RXN

Homo sapiens: flavin reductase (NADPH) (EC 1.5.1.30), BLVRB (P30043). Source: Initial-rate kinetics of the flavin reductase reaction catalysed by human biliverdin-IXbeta reductase (BVR-B) (PMID 10620517).
  - H+ + NADPH + Riboflavin => NADP+ + Reduced riboflavin; tissue liver; rate law Michaelis-Menten; recombinant; pH 7.5, 25 °C; kcat 0.107 s^-1, Km(Riboflavin) 5.32e-05 ± 1.26e-05 M, Vmax 4.833e-06 ± 1.167e-06 mol s^-1 g^-1